Ortholog: palatinase
KEGG ortholog K26289
Symbol: palQ
EC: 3.2.1.219

Functional classification:
  KEGG Orthology (KO) > Not Included in Pathway or Brite > Unclassified: metabolism > Enzymes with EC numbers
  Enzymes > 3. Hydrolases > 3.2  Glycosylases > 3.2.1  Glycosidases, i.e. enzymes that hydrolyse O- and S-glycosyl compounds > 3.2.1.219  palatinase

Cross-references:
  COG: COG0366
  CAZy: GH13

References:
  Bornke F et al. Cloning and characterization of the gene cluster for palatinose metabolism from the phytopathogenic bacterium Erwinia rhapontici. J Bacteriol 183:2425-30 (2001) doi:10.1128/JB.183.8.2425-2430.2001
